Pathway: glycolysis
Organism: Stenotrophomonas maltophilia (strain R551-3)

Class: Carbohydrate degradation

Sub-pathway: D-glyceraldehyde 3-phosphate and glycerone phosphate from D-glucose
Step 2 of 4: Glucose-6-phosphate isomerase, gene pgi (Smal_1521), UniProt B4SRY7, EC 5.3.1.9
  alpha-D-glucose 6-phosphate = beta-D-fructose 6-phosphate [RHEA:11816]
  Location: Cytoplasm
  Function: Catalyzes the reversible isomerization of glucose-6-phosphate to fructose-6-phosphate.
  Evidence for the pathway: by sequence model

Sub-pathway: D-glyceraldehyde 3-phosphate from glycerone phosphate
Step 1 of 1: Triosephosphate isomerase, gene tpiA (Smal_2833), UniProt B4SQT8, EC 5.3.1.1
  D-glyceraldehyde 3-phosphate = dihydroxyacetone phosphate [RHEA:18585]
  Location: Cytoplasm
  Evidence for the pathway: by sequence model

Sub-pathway: pyruvate from D-glyceraldehyde 3-phosphate
Step 2 of 5: Phosphoglycerate kinase, gene pgk (Smal_3216), UniProt B4STV2, EC 2.7.2.3
  (2R)-3-phosphoglycerate + ATP = (2R)-3-phospho-glyceroyl phosphate + ADP [RHEA:14801]
  Location: Cytoplasm
  Evidence for the pathway: by sequence model
Step 3 of 5: 2,3-bisphosphoglycerate-dependent phosphoglycerate mutase, gene gpmA (Smal_1198), UniProt B4SPL6, EC 5.4.2.11
  (2R)-2-phosphoglycerate = (2R)-3-phosphoglycerate [RHEA:15901]
  Function: Catalyzes the interconversion of 2-phosphoglycerate and 3-phosphoglycerate.
  Evidence for the pathway: by sequence model
Step 4 of 5: Enolase, gene eno (Smal_1452), UniProt B4SR86, EC 4.2.1.11
  (2R)-2-phosphoglycerate = phosphoenolpyruvate + H2O [RHEA:10164]
  Cofactors: Mg(2+)
  Location: Cytoplasm. Secreted. Cell surface
  Evidence for the pathway: by sequence model
